Fubp3 (MGI:MGI:2443699)
Organism: Mus musculus
Type: Gene Ontology causal activity model

Annotated activities:
- Fubp3 acts causally upstream of or within positive regulation of transcription by RNA polymerase II [sequence orthology: GO_REF:0000008]
- Fubp3 has single-stranded DNA binding [sequence orthology: GO_REF:0000008]